RAD51C (RAD51 homolog C (S. cerevisiae))
Signalling relations curated in SPIKE. Organism: Homo sapiens.

- Member of: BCDX2 (complex); CX3 (complex)
- Upstream: RAD18 activates (+) RAD51C by physical interaction [Huang 2009, PMID 19396164]
- Interacts with: XRCC3 (IP) [PMID 11459987, 16189514]; HRNR (Y2H) [PMID 17145710]; RAD51B (IP) [PMID 11744692, 14704354]; RAD51D (IP) [PMID 10749867, 14704354]; DDX3X (IP) [PMID 17353931]; RAD51 (IP) [PMID 12427746, 15065660, 16395335]; RAD18 (IP) [PMID 19396164]